MNXR203950: reaction in the MetaNetX namespace

Reaction: diphosphate + 3-S-hydroxy-pravastatin-CoA + AMP = 3-S-hydroxy-pravastatin + ATP + CoA
Not balanced or not checked.
Compounds:
- diphosphate (MNXM11; chebi:33019), HO7P2, charge -3, SMILES [H]OP(=O)([O-])OP(=O)([O-])[O-]
- 3-S-hydroxy-pravastatin-CoA (MNXM1581189; vmhM:3hpvscoa), C44H67N7NaO23P3S, charge -4, SMILES CC(O)C(C)C(=O)OC1CC(O)C=C2C=CC(C)C(CCC(O)CC(O)CC(=O)SCCN=C([O-])CCN=C([O-])C(O)C(C)(C)COP(=O)(O)OP(=O)(O)OCC3OC(N4C=NC5=C(N)N=CN=C54)C(O)C3OP(=O)([O-])[O-])C21.[H].[Na]
- AMP (MNXM728294; chebi:456215), C10H12N5O7P, charge -2, SMILES NC1=NC=NC2=C1N=CN2[C@@H]1O[C@H](COP(=O)([O-])[O-])[C@@H](O)[C@H]1O
- 3-S-hydroxy-pravastatin (MNXM1581188; vmhM:3hpvs), C23H35NaO8, charge 0, SMILES CC(O)C(C)C(=O)OC1CC(O)C=C2C=CC(C)C(CCC(O)CC(O)CC(=O)[O-])C21.[Na+]
- ATP (MNXM3; chebi:30616), C10H12N5O13P3, charge -4, SMILES NC1=NC=NC2=C1N=CN2[C@@H]1O[C@H](COP(=O)([O-])OP(=O)([O-])OP(=O)([O-])[O-])[C@@H](O)[C@H]1O
- CoA (MNXM727276; chebi:57287), C21H32N7O16P3S, charge -4, SMILES CC(C)(COP(=O)([O-])OP(=O)([O-])OC[C@H]1O[C@@H](N2C=NC3=C2N=CN=C3N)[C@H](O)[C@@H]1OP(=O)([O-])[O-])[C@@H](O)C(=O)NCCC(=O)NCCS

The same reaction in each source database:
- VMH 3HPVSCOAhc: ATP + Coenzyme A + 3-S-hydroxy-pravastatin => AMP + Diphosphate + 3-S-hydroxy-pravastatin-CoA
